# JAK1
Type: protein
Organism: Homo sapiens
Identifier: P23458
Protein name: Tyrosine-protein kinase JAK1

Curated causal relations that act on it:
1. EGFR (Epidermal growth factor receptor) up-regulates the activity of JAK1 (indirect).
  Evidence (PMID 15284024; Mus musculus, keratinocyte; JAK activation occurs upon ligand-mediated receptor multimerization because two JAKs are brought into close proximity, allowing trans-phosphorylation. The activated JAKs subsequently phosphorylate additional targets, including both the receptors and the major substrates, STATs.): Two possibilities for STAT activation exist: a janus kinase (JAK)-dependent and a JAK-independent mechanism. Herein, we demonstrate that EGFR overexpression in primary esophageal keratinocytes activates STAT in a JAK-dependent fashion
2. IFNB1 (Interferon beta) up-regulates JAK1 (indirect).
  Evidence (PMID 10918594; Homo sapiens): Early events in type i ifn signaling are tyrosine phosphorylation of the type i ifn receptor subunits (ifnar1 and ifnar2), and the activation of the receptor-associated tyk-2 and jak-1 janus kinases
3. IL10RA (Interleukin-10 receptor subunit alpha) up-regulates the activity of JAK1.
  Evidence (PMID 26260587; Homo sapiens, macrophage): IL10R2 recruits cytoplasmic protein Jak1 followed by phosphorylation of tyrosine at position 705 in the STAT3 (705Y-STAT3) molecule. Phosphorylated STAT3 forms a homodimer, which is then translocated to the nucleus to facilitate transcriptional regulation of target genes.
4. IL15RA (Interleukin-15 receptor subunit alpha) up-regulates JAK1.
  Evidence (PMID 30029643; T-lymphocyte): Since Jak-STAT pathway primarily activated in IL-15-me- diated cell proliferation, we tested whether it is also participates in IL-15-mediated proliferation of FAPs. Interestingly, we found the expression of phospho-Jak3 and phospho-Tyk2, as well as their downstream, phospho- STAT3 and phospho-STAT5, was significantly upregulated
5. IL4R (Interleukin-4 receptor subunit alpha) up-regulates JAK1 (indirect).
  Evidence (PMID 7538655; Homo sapiens): We demonstrate that il4r triggering induced the tyrosine phosphorylation of jak3
6. IL6ST (Interleukin-6 receptor subunit beta) up-regulates JAK1.
  Evidence (PMID 23663276; Homo sapiens, muscle, skeletal muscle): Il-6 family members typically signal through the common gp130 receptor, with the janus kinase/signal transducer and activator of transcription (jak/stat) pathway being the major intracellular mediator of their effects.
7. IFNAR (complex: IFNAR1, IFNAR2) up-regulates the activity of JAK1 by binding.
  Evidence (PMID 15120645; Homo sapiens): Despite signaling through distinct receptor complexes, type I IFNs and IFN-lambda activate similar signaling events and biological activities, consistent with their common ability to mediate an antiviral state in cells (Fig. 6). In both cases, receptor engagement leads via the activation of the Jak kinases Jak1 and Tyk2 to the activation of the IFN-stimulated gene factor 3 (ISGF3) transcription complex, composed of latent transcriptional factors of the Signal Transducers and Activators of Transcription (STAT) family, Stat1 and Stat2, and of the interferon regulatory factor (IRF) IRF9 (ISGF3g or p48).
8. IFNGR1 (Interferon gamma receptor 1) up-regulates JAK1 by binding.
  Evidence (PMID 15864272; Homo sapiens): The only type ii ifn, ifn-g, binds a distinct cell-surface receptor, which is known as the type ii ifn receptor. This receptor is also composed of two subunits, ifngr1 and ifngr2, which are associated with jak1 and jak2, respectively. Activation of the jaks that are associated with the type i ifn receptor results in tyrosine phosphorylation of stat2
  Evidence (PMID 17063185; Homo sapiens): Interferon- (ifn;type ii ifn) induces reorganization of the ifn-receptor subunits, ifngr1 and ifngr2, activating the janus kinases jak1 and jak2, which are constitutively associated with each subunit, respectively
9. IFNLR1 (Interferon lambda receptor 1) up-regulates JAK1 by binding.
  Evidence (PMID 15120645; Homo sapiens): Each r1-type chain (il-10r1, il-20r1, il-22r1, ifn-_r1 and ifn-_r1) is associated with jak1 tyrosine kinase and mediates recruitment of a variety of signaling molecules after being phosphorylated on its intracellular domain.
10. IL10RA (Interleukin-10 receptor subunit alpha) up-regulates the activity of JAK1 by binding.
  Evidence (PMID 10347215; Homo sapiens, macrophage, B-lymphocyte): Specifically, il-10 effects the activation of jak1 (associated with the il-10 receptor alpha Chain) and tyk2 (associated with the il-10 receptor beta Chain) and induces the activation of stat1, stat3, and, in some cells, stat5.
11. IL20RA (Interleukin-20 receptor subunit alpha) up-regulates JAK1 by binding.
  Evidence (PMID 15120645; Homo sapiens): Each r1-type chain (il-10r1, il-20r1, il-22r1, ifn-_r1 and ifn-_r1) is associated with jak1 tyrosine kinase and mediates recruitment of a variety of signaling molecules after being phosphorylated on its intracellular domain.
12. IL21R (Interleukin-21 receptor) up-regulates JAK1 by binding.
  Evidence (PMID 12093291; Homo sapiens, B-lymphocyte): Retroviral-mediated transduction of wild-type gamma c into xscid jt cells restored function to the il-21r, as shown by il-21-induced tyrosine phosphorylation of jak1 and jak3, and downstream activation of stat5
13. IL22RA1 (Interleukin-22 receptor subunit alpha-1) up-regulates JAK1 by binding.
  Evidence (PMID 15120645; Homo sapiens): Each r1-type chain (il-10r1, il-20r1, il-22r1, ifn-_r1 and ifn-_r1) is associated with jak1 tyrosine kinase and mediates recruitment of a variety of signaling molecules after being phosphorylated on its intracellular domain.
14. IL2RB (Interleukin-2 receptor subunit beta) up-regulates JAK1 by binding.
  Evidence (PMID 24737791; Homo sapiens, T-lymphocyte, leukemia cell, lymphoma cell): In lymphocytes, binding of il-15 to the il-2/15rbg heterodimer induces jak1 activation that subsequently phosphorylates stat3 via the b-chain and jak3/stat5 activation via its g-chain
15. IL31RA (Interleukin-31 receptor subunit alpha) up-regulates JAK1 by binding.
  Evidence (PMID 18926762; Homo sapiens, T-lymphocyte): Il-31 can activate janus kinase (jak) 1 and jak2 signaling molecules after binding to its receptor complex.
16. IL4R (Interleukin-4 receptor subunit alpha) up-regulates JAK1 by binding.
  Evidence (PMID 12704343; Homo sapiens, T-lymphocyte, macrophage, monocyte, muscle, lung, smooth muscle): IL-4Rα, γc, and IL-13Rα1 all contain proline-rich box-1 regions that bind jak1, jak3, and tyk2, respectively. Il-4 uses the type ii receptor, and IL-13R1 Binds tyk2. Il-13 results in activation of jak1 and tyk2 in hematopoietic and nonhematopoietic cells.
17. IL6ST (Interleukin-6 receptor subunit beta) up-regulates JAK1 by binding.
  Evidence (PMID 24710148; Homo sapiens): The binding of lif to the lifr induces its heterodimerization with gp130. The formation of this complex results in the activation of the receptor-associated janus kinases (jaks), in the phosphorylation of receptor docking sites, and finally in the recruitment of src homology-2 (sh2) domain containing proteins such as stat3 (signal transducer and activator of transcription 3).
18. IL7R (Interleukin-7 receptor subunit alpha) up-regulates JAK1 by binding.
  Evidence (PMID 18445337; Homo sapiens, B-lymphocyte): For instance, jak1 is associated with the ? Subunits of ?c Cytokines such as il-7r? And IL-4R. jak3 is associated with the ?c20,21. Cytokine binding mediates the trans-phosphorylation of receptor associated jak kinases, which in turn phosphorylate tyrosine residues on the receptors themselves. The receptor phosphotyrosines serve as docking sites for sh2 domain proteins including the stat family of transcription factors which are activated by jak-mediated phosphorylation.
19. PTPRC (Receptor-type tyrosine-protein phosphatase C) up-regulates JAK1 by dephosphorylation.
  Evidence (PMID 11994288; Homo sapiens, B-lymphocyte, RAMOS cell): These negative regulatory effects on ig class switching were concomitant with the ability of cd45 to dephosphorylate the induced phosphorylation of jak1, jak3,
20. IL4R (Interleukin-4 receptor subunit alpha) up-regulates the activity of JAK1 by phosphorylation.
  Evidence (PMID 23124025; Homo sapiens, macrophage): Although the receptor-associated tyrosine kinases Jak2 and Tyk2 are activated after the recruitment of IL-13 to its receptor (containing IL-4R and IL-13R1), IL-4 stimulates Jak1 activation.
21. JAK3 (Tyrosine-protein kinase JAK3) up-regulates the activity of JAK1 by phosphorylation at Tyr1034 (AIETDKEyYTVKDDR), Tyr1035 (IETDKEYyTVKDDRD).
  Evidence (PMID 12559972; in vitro): Phosphorylation by recombinant JAK3 of a peptide substrate corresponding to the JAK1 activation loop (KAIETDKEYYTVKD)
22. JAK3 (Tyrosine-protein kinase JAK3) up-regulates JAK1 by phosphorylation.
  Evidence (PMID 17259970; Homo sapiens, T-lymphocyte): Il-7r signalling is initiated when il-7 crosslinks the extracellular domains of il-7ralpha and gammac, bringing together jak1 and jak3, which mutually phosphorylate each other, increasing their kinase activity.
23. SOCS1 (Suppressor of cytokine signaling 1) down-regulates JAK1 by binding.
  Evidence (PMID 23663276; Homo sapiens): Socs1 and socs3 target jak1 and gp130, respectively, near the plasma membrane to prevent cytoplasmic stats from being activated, whereas pias1 principally targets activated stat1 in the cell nucleus and prevents it from binding to dna.
  Evidence (PMID 11133764; Homo sapiens): Jab/socs1/ssi-1 is an il-2 induced inhibitor of il-2 signaling that functions by inhibiting jak kinase activity
24. SOCS3 (Suppressor of cytokine signaling 3) down-regulates the activity of JAK1 by binding.
  Evidence (PMID 23454976; Homo sapiens): SOCS3 binds specific receptor-JAK complexes to control cytokine signaling by direct kinase inhibition
25. Upadacitinib (chemical) down-regulates the activity of JAK1 by binding.
  Evidence (PMID 33240390; Homo sapiens): Upadacitinib (ABT-494) is another selective inhibitor of JAK1 undergoing clinical trials to determine its benefit for several inflammatory diseases
26. 2-[1-ethylsulfonyl-3-[4-(7H-pyrrolo[2,3-d]pyrimidin-4-yl)-1-pyrazolyl]-3-azetidinyl]acetonitrile (chemical) down-regulates the activity of JAK1 by chemical inhibition.
  Evidence (PMID 20363976; Homo sapiens): INCB028050 is a selective orally bioavailable JAK1/JAK2 inhibitor with nanomolar potency against JAK1 (5.9 nM) and JAK2 (5.7 nM).
27. AZD1480 (chemical) down-regulates JAK1 by chemical inhibition.
  Evidence (Other; Homo sapiens; Selleck)
28. N-(cyanomethyl)-4-[2-[4-(4-morpholinyl)anilino]-4-pyrimidinyl]benzamide (chemical) down-regulates JAK1 by chemical inhibition.
  Evidence (Other; Homo sapiens; Selleck)
29. ruxolitinib (chemical) down-regulates JAK1 by chemical inhibition.
  Evidence (Other; Homo sapiens; Selleck)
30. ruxolitinib (chemical) down-regulates the activity of JAK1 by chemical inhibition.
  Evidence (PMID 22037378; in vitro): Our data set represents the most detailed comprehensive assessment of the reactivity of known and clinical kinase inhibitors across the kinome published to date.   The data also show that for at least 15 of the 27 kinases that are the primary, intended targets for the compounds tested and that are represented in the assay panel, selective inhibitors, as assessed by both absolute selectivity across the kinome and selectivity relative to the primary target, are among the 72 tested here.
31. ruxolitinib phosphate (chemical) down-regulates the activity of JAK1 by chemical inhibition.
  Evidence (PMID 23061804; Homo sapiens): Ruxolitinib is a selective inhibitor of Janus kinases (JAK) 1 and 2, which are involved in the signalling pathway of various cytokines and growth factors essential to haematopoiesis.
32. PTPN2 (Tyrosine-protein phosphatase non-receptor type 2) down-regulates the activity of JAK1 by dephosphorylation at Tyr1035 (IETDKEYyTVKDDRD), Tyr1034 (AIETDKEyYTVKDDR).
  Evidence (PMID 11909529; Mus musculus): The T cell protein tyrosine phosphatase is a negative regulator of janus family kinases 1 and 3 We have identified JAK1 and JAK3 as physiological substrates of TCPTP.  Using a site-specific antibody directed against the activation loop phosphotyrosines in JAK1 (pY1022/pY1023), we found that these sites were in fact dephosphorylated by TCPTP
  Evidence (PMID 15780598; Homo sapiens): Upon ligand binding, IL-2R , IL-6R or LeptinR , IFN-_R , IFN-_R and PRLR or growth hormone (GH) receptor associated JAKs become activated. These JAKs mediate phosphorylation of specific tyrosine residues and recruit STATs. Activated STATs are released from the receptor and translocate to the nucleus. PTP1B dephosphorylates JAK2, TYK2 and STAT5 . The 45-kDa form of TC-PTP was shown to dephosphorylate JAK1 and JAK3 as well as STAT1, STAT3 and STAT5.
33. PTPN6 (Tyrosine-protein phosphatase non-receptor type 6) down-regulates JAK1 by dephosphorylation.
  Evidence (PMID 14624462; Homo sapiens, breast cancer cell, leukemia cell, lymphoma cell, JURKAT cell, RAMOS cell): We find, for the first time, that shp-1 down-regulates the level of tyk2 kinase in h9 cells and of jak1 kinase in htb26 cells, by accelerating their degradation.
34. PTPRC (Receptor-type tyrosine-protein phosphatase C) down-regulates the activity of JAK1 by dephosphorylation at Tyr1035 (IETDKEYyTVKDDRD), Tyr1034 (AIETDKEyYTVKDDR).
  Evidence (PMID 11201744; Mus musculus): CD45 is a JAK phosphatase and negatively regulates cytokine receptor signalling these results show that CD45 dephosphorylates functionally important tyrosine residues. It should be noted that, as with our phosphatase assays in vitro, Tyr 1022 and Tyr 1023 of JAK1, Tyr 1007 and Tyr 1008 of JAK2, and Tyr 1054 and Tyr 1055 of Tyk2 are indeed hyperphosphorylated in cd45-deficient cells